Caption: Summary of the synthetic pathway of acetylcholine. Principle of AcheIs functioning. Presynaptic cholinergic neuron synthesise acetylcholine (ACh) from choline and acetyl‐CoA. Choline‐acetyl transferase (ChAT) is the limiting rate enzyme for synthesis of Ach. It is stored in vescicles, and then released in the synaptic cleft. ACh acts on postsynaptic neurons on M1 subtype of muscarinic receptors and also on nicotinic receptors; in particular, the α7 nicotinic receptor is involved in most of the ACh effects on cognitive functions. ACh is then hydrolized through the enzyme acetylcholine‐esterase (AChE), allowing for its reuptake through the choline transporter and the high‐affinity choline transporter (HACU). To replace cholinergic transmission in patients with a diagnosis of AD, drugs able to inhibit AChE (AChEI) were developed, to increase the level and action duration of the neurotransmitter ACh. (“cholinergic hypothesis”).
Paper: Beyond the Cholinergic Hypothesis: Do Current Drugs Work in Alzheimer's Disease?. Alessandro Martorana, et al. CNS Neurosci Ther. 2010 Aug;16(4):235-245. PMC6493875, F1
Pathway figure: Summary of the synthetic pathway of acetylcholine
